Relations of Homo sapiens ITGAV in Comparative Toxicogenomics Database, through Pathway Commons
Pathway Commons computed the links between genes from records about chemicals. Many just mean that two genes share a chemical or a treatment in the cited papers.

ITGAV catalyses a step that follows the step catalysed by ATOX1 [PMID 25594011, 32278528]; ATP7A [PMID 11350187, 14985339, 15467011, 15923132, 21336677, 23345593 and 5 more]; ATP7B [PMID 16549536, 24368744, 24522273, 25594011, 32278528]; CLDN3 [PMID 23053666, 25594011]; CLDN4 [PMID 23053666, 25594011]; MTHFR [PMID 24583748, 25594011]; SCO1 [PMID 21563821, 25594011]; SCO2 [PMID 21563821, 23345593, 25594011]; SELENBP1 [PMID 23720494, 25594011]; SLC31A1 [PMID 25594011, 32278528]; SLC31A2 [PMID 24522273, 25594011]; SMIM1 [PMID 23720494, 25594011].
ITGAV controls expression of ACTA2 [PMID 31932644]; COL1A1 [PMID 31932644]; SLC31A1; TGFB1 [PMID 31932644].
ITGAV has its expression controlled by ESR2 [PMID 20884965]; FGF2; ITGB3; NOG [PMID 27188386]; SP1 [PMID 31932644]; TGFB1 [PMID 30165855]; TNF; TNFSF11.
ITGAV has its state changed by ALDH1A1 [PMID 11369141, 11718225, 27793605]; ALDH1A2 [PMID 10862743, 11369141, 11718225, 12547725, 16166285, 16368932 and 5 more]; ALDH1A3 [PMID 11369141, 11718225, 16207763, 16836633, 17473173, 17526768 and 2 more]; CXCL8 [PMID 20876236, 28238931]; CYP26A1 [PMID 11369141, 11718225, 18059332]; CYP26B1 [PMID 11369141, 11718225, 29379198]; FGF2 [PMID 12750158, 16418218]; HCAR2 [PMID 11369141, 11718225, 16386710]; HCAR3 [PMID 11369141, 11718225, 16386710]; HMOX1 [PMID 11369141, 11718225, 21660147]; HSPA1A [PMID 20876236, 31730894]; PPARG [PMID 11369141, 11718225]; PTGDS [PMID 11369141, 11718225, 16386710]; PTGS1 [PMID 11369141, 11718225, 16386710]; PTGS2 [PMID 15213856]; RDH10 [PMID 11369141, 11718225, 16982809]; SDR16C5 [PMID 11369141, 11718225, 27793605]; TGFBI.
ITGAV is affected by (-)-epigallocatechin 3-gallate [PMID 16084531]; (R)-adrenaline [PMID 12729923]; 17beta-estradiol [PMID 30165855]; 17beta-hydroxy-5alpha-androstan-3-one [PMID 29581250]; Arg-Gly-Asp [PMID 15213856]; Arsenic Trioxide [PMID 25913414]; Bisphenol B [PMID 34186270]; CGP 52608 [PMID 28238834]; Copper [PMID 24690739, 30911355]; Dasatinib [PMID 20579391]; FR900359 [PMID 37730182]; Glucose [PMID 31655124]; Glyphosate [PMID 31295307]; LY294002 [PMID 15213856]; N-acetyl-L-cysteine [PMID 16084531]; Resveratrol [PMID 21467134, 23557933]; Rosiglitazone [PMID 20847119]; Zinc deficiency [PMID 19071009]; acrolein [PMID 32699268]; aflatoxin B1 [PMID 20106945, 27153756, 28458013]; all-trans-retinoic acid [PMID 11369141, 11718225]; alpha-pinene [PMID 32699268]; aristolochic acid A [PMID 33212167]; benzo[a]pyrene [PMID 20876236, 26238291, 27901495, 32234424]; bisphenol A [PMID 34186270].
ITGAV is affected by bortezomib [PMID 20471514, 25913414]; butane-2,3-dione [PMID 34031698]; cadmium dichloride [PMID 24527689]; cannabidiol [PMID 31250491]; cannabinoid [PMID 31250491]; carbamazepine [PMID 25979313]; chelator [PMID 30911355]; chloropicrin [PMID 26352163, 28476498]; cisplatin [PMID 27392435]; copper(II) sulfate [PMID 19549813]; cyclosporin A [PMID 20106945, 25562108]; dabrafenib [PMID 29042256]; diallyl trisulfide [PMID 28741790]; dibutyl phthalate [PMID 21266533, 34902519]; disulfiram [PMID 24690739]; dorsomorphin [PMID 27188386]; doxorubicin [PMID 37062353]; entinostat [PMID 26272509, 27188386]; ethyl methanesulfonate [PMID 23649840]; fenhexamid [PMID 25461557]; formaldehyde [PMID 23649840]; genistein [PMID 20884965]; hydrogen peroxide [PMID 12419474]; irinotecan [PMID 15956246]; isotretinoin [PMID 20436886].
ITGAV is affected by ivermectin [PMID 32959892]; lead(0) [PMID 28903495]; lipopolysaccharide [PMID 27887929]; manganese(II) chloride [PMID 15213856]; methyl methanesulfonate [PMID 23649840]; niclosamide [PMID 26792726]; ouabain [PMID 28795476]; ozone [PMID 32699268]; paracetamol [PMID 21420995]; perfluorooctane-1-sulfonic acid [PMID 27153767]; pesticide [PMID 28396702]; pioglitazone [PMID 20847119]; potassium chromate [PMID 22714537]; quercetin [PMID 21632981]; rebaudioside A [PMID 31655124]; sodium arsenite [PMID 12016162]; steviol [PMID 31655124]; stevioside [PMID 31655124]; sunitinib [PMID 31533062]; tert-butyl hydroperoxide [PMID 20847119]; testosterone [PMID 33359661]; testosterone enanthate [PMID 17440010]; titanium dioxide [PMID 24023007]; triterpene [PMID 27287417, 27887929]; troglitazone [PMID 20847119].
ITGAV is affected by valproic acid [PMID 23179753, 28001369, 29154799]; volatile organic compound [PMID 32699268]; wortmannin [PMID 15213856].
ITGAV is in a complex with ITGB1 [PMID 2138612, 7532190, 12297042, 14681455, 19693543]; ITGB3 [PMID 2478219, 7532190, 7691831, 8798654, 9256478, 10037797 and 17 more]; ITGB5 [PMID 1694173, 10537314, 11162558, 11287419, 11435317, 12297042 and 3 more]; RORA; SP1.